# Eosinophils

Organism: Homo sapiens
Source: LM22 leukocyte signature matrix

Signature genes expressed highest in this cell type (37):
- ZNF165 (zinc finger protein 165)
- OSM (oncostatin M)
- CLC (Charcot-Leyden crystal galectin)
- FOSB (FosB proto-oncogene, AP-1 transcription factor subunit)
- CCR3 (C-C motif chemokine receptor 3)
- P2RY2 (purinergic receptor P2Y2)
- P2RY14 (purinergic receptor P2Y14)
- ADGRE1 (adhesion G protein-coupled receptor E1)
- ADGRE3 (adhesion G protein-coupled receptor E3)
- RRP12 (ribosomal RNA processing 12 homolog)
- SMPDL3B (sphingomyelin phosphodiesterase acid like 3B)
- ADGRG3 (adhesion G protein-coupled receptor G3)
- CD244 (CD244 molecule)
- RNASE2 (ribonuclease A family member 2)
- DACH1 (dachshund family transcription factor 1)
- NCF2 (neutrophil cytosolic factor 2)
- NR4A3 (nuclear receptor subfamily 4 group A member 3)
- SMPD3 (sphingomyelin phosphodiesterase 3)
- ST3GAL6 (ST3 beta-galactoside alpha-2,3-sialyltransferase 6)
- RGS1 (regulator of G protein signaling 1)
- DAPK2 (death associated protein kinase 2)
- BCL2A1 (BCL2 related protein A1)
- TRPM6 (transient receptor potential cation channel subfamily M member 6)
- C3AR1 (complement C3a receptor 1)
- PKD2L2 (polycystin 2 like 2, transient receptor potential cation channel)
- PDE6C (phosphodiesterase 6C)
- IL5RA (interleukin 5 receptor subunit alpha)
- EPN2 (epsin 2)
- GIPR (gastric inhibitory polypeptide receptor)
- IRAG2 (inositol 1,4,5-triphosphate receptor associated 2)
- GPR183 (G protein-coupled receptor 183)
- GPR65 (G protein-coupled receptor 65)
- DEPDC5 (DEP domain containing 5, GATOR1 subcomplex subunit)
- SAMSN1 (SAM domain, SH3 domain and nuclear localization signals 1)
- P2RY10 (P2Y receptor family member 10)
- ZNF222 (zinc finger protein 222)
- KRT18P50 (keratin 18 pseudogene 50)
